Regulon: NiaR regulon
Species: Streptococcus dysgalactiae subsp. equisimilis GGS_124
Database: RegPrecise 3
Biological process: NAD biosynthesis
Effector: Niacin
Regulator family: NiaR
Regulator locus tag: SDEG_1468
Regulog: NiaR - Streptococcaceae
Regulator type: Transcription factor
Regulation mode: repressor
Size: 2 genes in 2 operons
Method: comparative genomics reconstruction; positions are relative to the first gene's start codon

Regulated operons:
Operon niaX
  Site: TATAGGTGTCTTGACACTTGTA at -59 (score 6.1)
  niaX (SDEG_1467): Substrate-specific component NiaX of predicted niacin ECF transporter
Operon pncA
  Site: GTTAGTTGTCTTGACACCTGTA at -88 (score 4.8)
  pncA (SDEG_1847): Nicotinamidase (EC 3.5.1.19)
